RITS transcriptional silencing complex
Organism: Schizosaccharomyces pombe 972h-
Complex Portal accession: CPX-25777
Also called: RNA-induced transcriptional silencing

RNAi effector complex. Dcr1 (Q09884)-processed siRNAs bind to the complex where Ago1 endonuclease activity cleaves the passenger strand siRNA forming an effector complex. This then targets specific chromosome regions by sequence-specific interactions involving either siRNA-DNA or siRNA-nascent transcript base pairing. The complex also acts as a platform for binding of Clr4 E3 ubiquitin ligase/methyltransferase complex (CPX-9241) resulting in heterochromatin formation and the RNA-dependent RNA polymerase complex to promote the synthesis of double-stranded RNA.

Gene Ontology: RNA endonuclease activity, producing 5'-phosphomonoesters (GO:0016891); heterochromatin (GO:0000792); siRNA-mediated pericentric heterochromatin formation (GO:0140727); siRNA binding (GO:0035197); RITS complex (GO:0030958); chromatin binding (GO:0003682)

Components:
- ago1 (Protein argonaute, UniProt O74957)
- tas3 (RNA-induced transcriptional silencing complex protein tas3, UniProt O94687), 1 copy
- chp1 (Chromo domain-containing protein 1, UniProt Q10103), 1 copy

PDB structures: 3TIX
Evidence: physical interaction evidence used in manual assertion (ECO:0000353); intact:EBI-423340
References: PMID 31213126, PMID 22081013, PMID 14704433